MNXR185657: L-allo-isoleucine--holo-[CmaA peptidyl-carrier protein] ligase

Reaction: CmaA-L-allo-isoleucine + diphosphate + AMP = ATP + L-alloisoleucine + ACP
Not balanced or not checked.
Compounds:
- CmaA-L-allo-isoleucine (MNXM1091422; seedM:cpd36640), C20H38N4O9PS*2, charge 1, SMILES [*][NH2+][C@@H](COP(=O)([O-])OCC(C)(C)[C@@H](O)C(=O)NCCC(=O)NCCSC(=O)[C@@H]([NH3+])[C@H](C)CC)C([*])=O
- diphosphate (MNXM11; chebi:33019), HO7P2, charge -3, SMILES [H]OP(=O)([O-])OP(=O)([O-])[O-]
- AMP (MNXM728294; chebi:456215), C10H12N5O7P, charge -2, SMILES NC1=NC=NC2=C1N=CN2[C@@H]1O[C@H](COP(=O)([O-])[O-])[C@@H](O)[C@H]1O
- ATP (MNXM3; chebi:30616), C10H12N5O13P3, charge -4, SMILES NC1=NC=NC2=C1N=CN2[C@@H]1O[C@H](COP(=O)([O-])OP(=O)([O-])OP(=O)([O-])[O-])[C@@H](O)[C@H]1O
- L-alloisoleucine (MNXM59280; chebi:85338), C6H13NO2, charge 0, SMILES CC[C@@H](C)[C@H]([NH3+])C(=O)[O-]
- ACP (MNXM740696; seedM:cpd11493)
EC numbers: 6.2.1.46 (L-allo-isoleucine--holo-[CmaA peptidyl-carrier protein] ligase)

The same reaction in each source database:
- ModelSEED rxn44314: ATP + ACP + (+)-threo-2-amino-3-methylpentanoate = PPi + AMP + CmaA-L-allo-isoleucine
